(2R)-4-hydroxy-7-methoxy-3-oxo-3,4-dihydro-2H-1,4-benzoxazin-2-yl beta-D-glucopyranoside (cpd24638) in ModelSEED biochemistry

formula C15H19NO10, charge 0, mass 373.0; SMILES COc1ccc2c(c1)OC(O[C@@H]1O[C@H](CO)[C@@H](O)[C@H](O)[C@H]1O)C(=O)N2O; InChIKey WTGXAWKVZMQEDA-XGHDNVSXSA-N

Synonyms: DIMBOA-Glc; DIMBOA-beta-D-glucoside

MetaCyc CPD-6562

Formed in:
- S-Adenosyl-L-methionine + (2R)-4,7-dihydroxy-3-oxo-3,4-dihydro-2H-1,4-benzoxazin-2-yl beta-D-glucopyranoside <=> S-Adenosyl-homocysteine + H+ + (2R)-4-hydroxy-7-methoxy-3-oxo-3,4-dihydro-2H-1,4-benzoxazin-2-yl beta-D-glucopyranoside (rxn24195, EC 2.1.1.241)
- DIMBOA + UDP-GLUCOSE <=> UDP + H+ + (2R)-4-hydroxy-7-methoxy-3-oxo-3,4-dihydro-2H-1,4-benzoxazin-2-yl beta-D-glucopyranoside (rxn24227, EC 2.4.1.202)
- UDP-glucose + DIMBOA <=> UDP + H+ + (2R)-4-hydroxy-7-methoxy-3-oxo-3,4-dihydro-2H-1,4-benzoxazin-2-yl beta-D-glucopyranoside (rxn24228, EC 2.4.1.202)
Consumed in:
- S-Adenosyl-L-methionine + (2R)-4-hydroxy-7-methoxy-3-oxo-3,4-dihydro-2H-1,4-benzoxazin-2-yl beta-D-glucopyranoside <=> S-Adenosyl-homocysteine + H+ + 2-(2-hydroxy-7-methoxy-1,4-benzoxazin-3-one)-beta-D-glucopyranose (rxn24229, EC 2.1.1.-)
- H2O + (2R)-4-hydroxy-7-methoxy-3-oxo-3,4-dihydro-2H-1,4-benzoxazin-2-yl beta-D-glucopyranoside <=> beta-D-Glucose + DIMBOA (rxn24244, EC 3.2.1.-)
- H2O + (2R)-4-hydroxy-7-methoxy-3-oxo-3,4-dihydro-2H-1,4-benzoxazin-2-yl beta-D-glucopyranoside => D-Glucose + DIMBOA (rxn45536)
- O2 + 2-Oxoglutarate + (2R)-4-hydroxy-7-methoxy-3-oxo-3,4-dihydro-2H-1,4-benzoxazin-2-yl beta-D-glucopyranoside => CO2 + Succinate + TRIMBOA-beta-D-glucoside (rxn60067)